Organism: Bacillus subtilis 168
Source: SubtiWiki functional category

Genes and their functions:
- czcD (BSU_26650): cation efflux, resistence against Zn, Cu, Co, Ni
   product: cation exporter (antiporter)
   reaction: antiport of cytoplasmic Zn2+ in exchange for extracellular K+ and H+ [PMID 12100555]
   localization: cell membrane (according to Swiss-Prot)
- czrA (BSU_19120): regulation of resistance against toxic metal cations
   product: transcriptional repressor (ArsR family)
   effectors: DNA-binding activity of CzrA is inactivated by high concentrations of toxic metal ions (induction)
- zagA (BSU_03360): supply of zinc from rpmE to folE
   product: ZTP activated GTPase A
   reaction: has GTPase and ZTPase activity [PMID 31132310]; mobilization of zinc from rpmE (after insertion of rpmEB into the ribosome), to provide it to folE [PMID 31132310]; the interaction with FolE facilitates the supply of zinc to folE under conditions of zinc limitation [PMID 31132310]
   effectors: ZTP (stimulates interaction with folE) reference
   kinetics: KM for GTP: 40 µM [PMID 31132310]; KM for ZTP: 36 µM [PMID 31132310]
   modification: phosphorylated on Arg-58 [PMID 22517742]
   localization: membrane associated [PMID 18763711]
- zinT (BSU_26830): zinc-binding protein
   product: zinc uptake
   localization: extracellular (signal peptide) [PMID 18957862]
- znuA (BSU_02850): zinc uptake
   product: ABC transporter for zinc (binding protein)
   localization: inner spore membrane [PMID 30602489, 26731423]
- znuB (BSU_02870): zinc uptake
   product: ABC transporter for zinc (permease)
   localization: cell membrane (according to UniProt)
- znuC (BSU_02860): zinc uptake
   product: ABC transporter for zinc (ATP-binding protein)
   EC: 3.6.3.-
   localization: cell membrane (according to UniProt)
- zur (BSU_25100): regulation of zinc homeostasis(zagA, znuA-znuC-znuB)
   product: transcriptional repressor (Fur family)
   effectors: sequential binding of zinc (two atoms per monomer) results in the activation of Zur dimer and thus in repression of the genes of the Zur regulon [PMID 21821657]; zinc binding is negatively co-operative resulting in step-wise induction of the genes of the Zur regulon upon zinc depletion [PMID 27561249]
   modification: phosphorylated on ser/ thr/ tyr [PMID 16493705]
   localization: information on binding sites can be found in the PRODORIC2 database

Category: Zinc

Parent categories: Cellular processes > Homeostasis > Trace metal homeostasis (Cu, Zn, Ni, Mn, Mo)
